Organism: Corynebacterium jeikeium K411
Source: RegPrecise 3
Regulator type: Transcription factor
Regulation mode: repressor
Size: 3 genes in 2 operons
Method: comparative genomics reconstruction; positions are relative to the first gene's start codon

Regulated operons:
- groL2. Sites: CTTGCAGTCGATGGGGGAGAGTGCTAA at -181 (score 5); TTAGCACTTGAAGTAAGGGAGTGCCAG at -146 (score 6). Genes: groL2 (jk0267): Heat shock protein 60 family chaperone GroEL.
- groS-groL1. Site: TTAGCACTTGCGAGGGTAGAGTGCCAG at -145 (score 5.7). Genes: groS (jk1729): Heat shock protein 60 family co-chaperone GroES; groL1 (jk1728): Heat shock protein 60 family chaperone GroEL.

Regulon: HrcA regulon
Biological process: Heat shock response
Effector: Heat shock
Regulator family: HrcA
Regulator locus tag: jk0600
Regulog: HrcA - Corynebacteriaceae
